Respiratory chain complex I (intermediate II/230kD), mitochondrial

Organism: Homo sapiens

Subunits
NADH dehydrogenase [ubiquinone] iron-sulfur protein 4, mitochondrial (NDUFS4, UniProt O43181). Accessory subunit of the mitochondrial membrane respiratory chain NADH dehydrogenase (Complex I), that is believed not to be involved in catalysis. Complex I functions in the transfer of electrons from NADH to the respiratory chain. The immediate electron acceptor for the enzyme is believed to be ubiquinone
NADH dehydrogenase [ubiquinone] iron-sulfur protein 7, mitochondrial (NDUFS7, UniProt O75251), EC 1.6.5.3; 1.6.99.3. Core subunit of the mitochondrial membrane respiratory chain NADH dehydrogenase (Complex I) that is believed to belong to the minimal assembly required for catalysis. Complex I functions in the transfer of electrons from NADH to the respiratory chain. The immediate electron acceptor for the enzyme is believed to be ubiquinone (By similarity).
NADH dehydrogenase [ubiquinone] flavoprotein 2, mitochondrial (NDUFV2, UniProt P19404), EC 1.6.5.3; 1.6.99.3. Core subunit of the mitochondrial membrane respiratory chain NADH dehydrogenase (Complex I) that is believed to belong to the minimal assembly required for catalysis. Complex I functions in the transfer of electrons from NADH to the respiratory chain. The immediate electron acceptor for the enzyme is believed to be ubiquinone (By similarity).